linoleate biosynthesis I (plants)

Source: MetaCyc pathway diagram

Processes:
1. a [glycerolipid]-oleate + 2 a ferrocytochrome b5 + 2 H+ + O2 => 2 a ferricytochrome b5 + 2 H2O + a [glycerolipid]-linoleate
   catalysed by: oleoyl-lipid 12-hydroxylase/desaturase; acyl-lipid ω-6 desaturase
2. coenzyme A + a [glycerolipid]-linoleate => a glycerolipid + linoleoyl-CoA
   catalysed by: At1g12640
3. oleoyl-CoA + a glycerolipid <=> a [glycerolipid]-oleate + coenzyme A
   catalysed by: At1g12640
4. O2 + 2 H+ + 2 a reduced ferredoxin [iron-sulfur] cluster + a [glycerolipid]-oleate => a [glycerolipid]-linoleate + 2 H2O + 2 an oxidized ferredoxin [iron-sulfur] cluster
   catalysed by: FAD6; plastidial acyl-lipid ω-6 desaturase [plastid membrane]

Identifier: PWY-5995
